# 2,3-butanediol dehydrogenase (PA4153)

Organism: Pseudomonas aeruginosa PAO1
Location: Cytoplasmic
General function: butanediol catabolic process, oxidation-reduction process
Specific function: (R,R)-butanediol dehydrogenase activity, zinc ion binding, oxidoreductase activity

## Gene Ontology
Function: (R,R)-butanediol dehydrogenase activity; zinc ion binding; oxidoreductase activity
Process: butanediol catabolic process; oxidation-reduction process